POLR2L
Type: protein
Organism: Homo sapiens
Identifier: P62875
Protein name: DNA-directed RNA polymerases I, II, and III subunit RPABC5

Targets:
- POLR2L is a component of RNA Polymerase I (complex). PMID 22260999
- POLR2L is a component of RNA Polymerase II (complex). PMID 9852112
- POLR2L is a component of RNA Polymerase III (complex). PMID 12391170